Aromatic Acid Breakdown in Escherichia coli O139:H28 str. E24377A
Subsystem of iEcE24377_1341, a genome-scale metabolic model of Escherichia coli O139:H28 str. E24377A. It holds 12 reactions and 12 genes.

reaction | equation | compartment | EC | gene rule | PMID
3NTYROXDApp: 3 Nitrotyramine oxygen oxidoreductase deaminating  flavin containing   periplasm | 3 Nitrotyramine + H2O + O2 -> 4 Hydroxy 3 Nitro Phenylacetaldehyde + Hydrogen peroxide + Ammonium | periplasm | - | tynA [EcE24377A_1571] | -
34PHACTE: Phenylacetyl CoA thioesterase | 3 4 Dihydroxyphenylacetyl CoA + H2O -> 3,4-Dihydroxyphenylacetaldehyde + Coenzyme A | cytosol | - | paaD [EcE24377A_1581] | -
34DHALDD: Aldehyde dehydrogenase  3 4 dihydroxyphenylacetaldehyde  NAD | 3,4-Dihydroxyphenylacetaldehyde + H2O + Nicotinamide adenine dinucleotide -> 3-4-Dihydroxyphenylacetate + 2 H+ + Nicotinamide adenine dinucleotide - reduced | cytosol | 1.2.1.5, 1.2.1.29, 1.2.1.3 | feaB [EcE24377A_1570] | -
4HALDD: Aldehyde dehydrogenase  4 hydroxyphenylacetaldehyde  NAD | 4-Hydroxyphenylacetaldehyde + H2O + Nicotinamide adenine dinucleotide -> 4-Hydroxyphenylacetate + 2 H+ + Nicotinamide adenine dinucleotide - reduced | cytosol | 1.2.1.53 | feaB [EcE24377A_1570] | -
35PHACTE: Phenylacetyl CoA thioesterase | 3 5 Dihydroxyphenylacetyl CoA + H2O -> 3 5 Dihydroxyphenylacetic acid + Coenzyme A | cytosol | - | paaD [EcE24377A_1581] | -
PHACTE: Phenylacetyl CoA thioesterase | H2O + Phenylacetyl-CoA -> Coenzyme A + Phenylacetic acid | cytosol | 3.1.2.23, 3.1.2.-, 3.1.2.20 | paaD [EcE24377A_1581] | -
4H3NALDD: Aldehyde dehydrogenase  4 hydroxy 3 nitrophenylacetaldehyde  NAD | 4 Hydroxy 3 Nitro Phenylacetaldehyde + H2O + Nicotinamide adenine dinucleotide -> 4 Hydroxy 3 Nitro Phenylacetic acid + 2 H+ + Nicotinamide adenine dinucleotide - reduced | cytosol | - | feaB [EcE24377A_1570] | -
4PHACTE: Phenylacetyl CoA thioesterase | H2O + 4 Hydroxyphenylacetyl CoA -> 4-Hydroxyphenylacetate + Coenzyme A | cytosol | 3.1.2.20 | paaD [EcE24377A_1581] | -
3PHACOAOR: Phenylacetyl CoA oxygenase/reductase | Hydrogen + O2 + Phenylacetyl-CoA -> 2 3 Dihydroxy 2 3 dihydrophenylacetyl CoA | cytosol | - | (paaG [EcE24377A_1573] and paaH [EcE24377A_1574] and paaI [EcE24377A_1575] and paaJ [EcE24377A_1576] and paaK [EcE24377A_1577]) or (paaG [EcE24377A_1573] and paaH [EcE24377A_1574] and paaI [EcE24377A_1575] and paaJ [EcE24377A_1576]) | -
2PHACTE: Phenylacetyl CoA thioesterase | 2 Hydroxyphenylacetyl CoA + H2O -> 2-Hydroxyphenylacetate + Coenzyme A | cytosol | - | paaD [EcE24377A_1581] | -
PACt1: Phenylacetic acid transport via outer membrane porin | Phenylacetic acid [extracellular space] <-> Phenylacetic acid [periplasm] | several | - | phoE [EcE24377A_0273] or ompF [EcE24377A_1029] or ompN [EcE24377A_1560] or ompC [EcE24377A_2514] | -
3PHACTE: Phenylacetyl CoA thioesterase | 3 Hydroxyphenylacetyl CoA + H2O -> 3 Hydroxyphenylacetic acid + Coenzyme A | cytosol | 3.1.2.23, 3.1.2.20 | paaD [EcE24377A_1581] | -